Regulator: ELL3 (elongation factor for RNA polymerase II 3)
Species: Homo sapiens
Database: CollecTRI2
Regulator class: candidate transcription cofactor
Content: signed links from curated resources and from text mining of abstracts (ExTRI2); counts in brackets are statements of an increase or a decrease

Activated targets (5):
- F7 (coagulation factor VII): ExTRI2; PMID 23050902
- IL20 (interleukin 20): ExTRI2; PMID 26540344, 28514748
- MAPK1 (mitogen-activated protein kinase 1): ExTRI2; PMID 37591949
- ZEB1 (zinc finger E-box binding homeobox 1): ExTRI2; PMID 22768269
- ZEB2 (zinc finger E-box binding homeobox 2): ExTRI2; PMID 22768269

Repressed targets (3):
- TP53 (tumor protein p53): ExTRI2 (1 up, 4 down); PMID 28588704, 22768269, 23850691, 26540344
- BCL2 (BCL2 apoptosis regulator): ExTRI2; PMID 30654843
- AKT3 (AKT serine/threonine kinase 3): ExTRI2 (0 up, 2 down); PMID 37591949

Targets with no sign in the literature, given a positive sign by the database's default rules (1):
- LCN2 (lipocalin 2): ExTRI2; PMID 28588704
